Automatic matches of the figure's words to Homo sapiens gene names (unchecked): S100A6, VPS18, VPS11, SERPINF2

Caption: Class C Vps proteins mediate the delivery of multiple transport intermediates to the vacuole. The common phenotypes of the four class C vps null mutants, as well as the genetic interactions observed between the VPS33, VPS16, and VPS18 genes, suggest that the class C Vps proteins function at the same transport step. Cross-linking studies indicated that Vps11p, Vps18p, and Vps16p are components of a protein complex that interacts with the Sec1p homologue Vps33p. A significant portion of the class C Vps protein complex cofractionated with vacuolar membranes. Upon shift to nonpermissive temperature, vps18tsf cells exhibited defects in protein transport along the two distinct biosynthetic pathways (I, CPY/CPS; II, ALP), the endocytic pathway and autophagy. Furthermore, overexpression of the vacuolar syntaxin homologue Vam3p suppressed defects associated with vps18tsf cells. Therefore, we propose that the class C Vps proteins function together with Vam3p to mediate docking and/or fusion of late transport intermediates with the vacuole.
Paper: A Novel RING Finger Protein Complex Essential for a Late Step in  Protein Transport to the Yeast Vacuole. Stephanie E. Rieder, et al. Mol Biol Cell. 1997 Nov;8(11):2307-2327. PMC25710, F10
Pathway figure: Class C Vps proteins mediate the  delivery of multiple transport intermediates to the vacuole
